Pathway figure: Ubiquitylating enzymes and deubiquitylating enzymes (DUBs) govern the outcome of TGFB signaling
Paper: Regulation of Ubiquitin Enzymes in the TGF-β Pathway. Prasanna Vasudevan Iyengar. Int J Mol Sci. 2017 Apr;18(4):877. PMC5412458, Figure 2
Candidate Homo sapiens genes, from OCR of the figure and alias matching: SMAD7, SMURF2, USP15, TRAF4, TRAF6, SMAD6

Caption: Ubiquitylating enzymes and deubiquitylating enzymes (DUBs) govern the outcome of TGF-β signaling. (A) USP15 deubiquitylates both TGF-β receptor and SMURF2 (SMAD ubiquitination regulatory factor 2) to enhance the signaling; (B) TRAF4 can either ubiquitylate itself or SMURF2 forming different polyubiquitin chains, and it has been shown to recruit USP15 (Ubiquitin-specific protease 15) to the receptor; (C) SMAD6 recruits A20 to the receptor which deubiquitylates TRAF6 and attenuates the signaling. Arrows indicate addition and dotted lines indicate removal.
